ME1: pathway-derived functional interactions
Reactome functional interaction network. Organism: Homo sapiens.

- ME1 is acted on by [catalysis] NEK1, PGAM5.